Reaction: H2O + 2-Hydroxy-6-oxo-6-(2'-chlorophenyl)-hexa-2,4-dienoate <-> 2-Hydroxy-2,4-pentadienoate + 2-Chlorobenzoate (SABIO-RK)

Burkholderia cepacia: 2,6-dioxo-6-phenylhexa-3-enoate hydrolase (EC 3.7.1.8), bphD (Q2VLB9). Source: Identification of a Serine Hydrolase as a Key Determinant in the Microbial Degradation of Polychlorinated Biphenyls (PMID 10821847).
  H2O + 2-Hydroxy-6-oxo-6-(2'-chlorophenyl)-hexa-2,4-dienoate => 2-Chlorobenzoate + 2-Hydroxy-2,4-pentadienoate; recombinant; pH 7.5, 25 °C; kcat/Km(2-Hydroxy-6-oxo-6-(2'-chlorophenyl)-hexa-2,4-dienoate) 6.4e+06 ± 3e+05 M^-1 s^-1, Km(2-Hydroxy-6-oxo-6-(2'-chlorophenyl)-hexa-2,4-dienoate) 3.3e-07 ± 2e-08 M, kcat 2.1 ± 0.03 s^-1